Curated chemical-gene interactions, Comparative Toxicogenomics Database
Organism: Homo sapiens

The compound results in decreased activity of protein:
- AR, NR1H4, PPARD (PMID 25257666)

The compound results in increased activity of protein:
- AR, ESR1, NR1H4 (PMID 25257666)

The compound results in decreased expression of protein:
- CCNB1 (PMID 22580740)

The compound results in increased phosphorylation of protein:
- CDC25C (PMID 22580740)

The compound affects the activity of protein:
- TP53 (PMID 35435491)

Interactions in context:
- ABCC3 protein results in decreased susceptibility to the compound (PMID 15884115)
- the compound affects the phosphorylation of and results in decreased activity of CDK1 protein (PMID 22580740)
- ERBB2 protein affects the susceptibility to [Cyclophosphamide co-treated with the compound co-treated with Fluorouracil] (PMID 15940066)
- the compound inhibits the reaction [Chenodeoxycholic Acid results in increased activity of NR1H4 protein] (PMID 25257666)
- the compound inhibits the reaction [pregna-4,17-diene-3,16-dione results in decreased activity of NR1H4 protein] (PMID 25257666)

Effects on cell and tissue processes:
- the compound affects ATP biosynthetic process, in HCT116 Cells (PMID 35435491)
- the compound metabolite affects ATP biosynthetic process, in HCT116 Cells (PMID 35435491)
- [Cyclosporine results in increased susceptibility to the compound] which results in increased cell death, in Larynx, Cell Line, Tumor (PMID 7579561)
- [Tacrolimus results in increased susceptibility to the compound] which results in increased cell death, in Larynx, Cell Line, Tumor (PMID 7579561)
- [Doxorubicin results in decreased response to doxorubicin] inhibits the reaction [the compound results in increased negative regulation of cell population proliferation], in Intestine, Large, Cell Line, Tumor (PMID 31563593)
- the compound results in increased negative regulation of cell population proliferation, in Intestine, Large, Cell Line, Tumor (PMID 31563593)
- the compound results in increased negative regulation of G2/M transition of mitotic cell cycle, in Bone and Bones, Cell Line, Tumor (PMID 22580740)
- the compound results in increased positive regulation of cell death, in Bone and Bones, Osteocytes, Cell Line, Tumor (PMID 25078587)
- the compound results in increased positive regulation of cell death, in HEK293 Cells (PMID 25257666)
- the compound results in increased positive regulation of cell death, in Ovary, Cell Line, Tumor (PMID 24999622)
- Quercetin inhibits the reaction [the compound results in increased positive regulation of cell death], in Ovary, Cell Line, Tumor (PMID 24999622)
- the compound results in decreased positive regulation of cell population proliferation, in Bone and Bones, Cell Line, Tumor (PMID 22580740)
- [Methotrexate results in decreased response to antineoplastic agent] which results in decreased susceptibility to the compound, in Bone and Bones, Osteocytes, Cell Line, Tumor (PMID 25078587)
- [Quercetin results in decreased response to antineoplastic agent] which results in decreased susceptibility to the compound, in Ovary, Cell Line, Tumor (PMID 24999622)
- [Doxorubicin results in decreased response to doxorubicin] which results in decreased susceptibility to the compound, in Intestine, Large, Cell Line, Tumor (PMID 31563593)

Compound: pirarubicin (MeSH C027260)
